A drug

Properties:
- Formula: C10H17N. HCl
- Exact mass: 187.1128
- Mol weight: 187.71

Efficacy:
- Antiviral, M2 protein inhibitor, Antiparkinsonian, Dopamine secretagogue

Diseases:
- Influenza A infection
- Parkinson disease/syndrome

Targets:
- Influenza A virus M2
- GRIN (NMDAR)

Pathways of the targets:
- Neuroactive ligand-receptor interaction (hsa04080)
- Glutamatergic synapse (hsa04724)
- Dopaminergic synapse (hsa04728)
- Viral genome structure (ko03230)
- Influenza A (ko05164)

Metabolism:
- Transporter: SLC22A2

Class:
- Antiviral
- DG03029  Anti-influenza virus agent
- DG02841  Viral uncoating inhibitor
- Neuropsychiatric agent
- DG01498  NMDA receptor antagonist
- DG01967  Antiparkinson agent
- Transporter substrate
- DG02854  SLC22A2 substrate

Name of this drug: Amantadine hydrochloride (JP18/USP)
KEGG drug D00777
Also called: Symmetrel (TN); Gocovri (TN); Osmolex er (TN)

Products:
- AMANTADINE (Alembic Pharmaceuticals Limited), AMANTADINE (Alembic Pharmaceuticals Limited), AMANTADINE (Alembic Pharmaceuticals), AMANTADINE (Alembic Pharmaceuticals), AMANTADINE (American Health Packaging), AMANTADINE (AvPAK), AMANTADINE (Coupler LLC), AMANTADINE (NCS HealthCare of KY), AMANTADINE (Proficient Rx LP), AMANTADINE (Xttrium Laboratories), AMANTADINE HCL (AvKARE), AMANTADINE HCL (AvPAK), AMANTADINE HCL (Bionpharma), AMANTADINE HCL (Direct RX), AMANTADINE HCL (Direct_Rx), AMANTADINE HCL (Direct_Rx), AMANTADINE HYDROCHLORIDE (ATLANTIC BIOLOGICALS CORP.), AMANTADINE HYDROCHLORIDE (ATLANTIC BIOLOGICALS CORP.), AMANTADINE HYDROCHLORIDE (Actavis Pharma), AMANTADINE HYDROCHLORIDE (Advagen Pharma Limited), AMANTADINE HYDROCHLORIDE (American Health Packaging), AMANTADINE HYDROCHLORIDE (BAJAJ MEDICAL), AMANTADINE HYDROCHLORIDE (Bryant Ranch Prepack), AMANTADINE HYDROCHLORIDE (Bryant Ranch Prepack), AMANTADINE HYDROCHLORIDE (Bryant Ranch Prepack), AMANTADINE HYDROCHLORIDE (Bryant Ranch Prepack), AMANTADINE HYDROCHLORIDE (Bryant Ranch Prepack), AMANTADINE HYDROCHLORIDE (Bryant Ranch Prepack), AMANTADINE HYDROCHLORIDE (Bryant Ranch Prepack), AMANTADINE HYDROCHLORIDE (Cardinal Health 107), AMANTADINE HYDROCHLORIDE (Chartwell Governmental & Specialty RX), AMANTADINE HYDROCHLORIDE (Chartwell RX), AMANTADINE HYDROCHLORIDE (Chartwell RX), AMANTADINE HYDROCHLORIDE (Coupler LLC), AMANTADINE HYDROCHLORIDE (Coupler LLC), AMANTADINE HYDROCHLORIDE (EPIC PHARMA LLC), AMANTADINE HYDROCHLORIDE (Heritage Pharmaceuticals Inc. d/b/a Avet Pharmaceuticals), AMANTADINE HYDROCHLORIDE (Major Pharmaceuticals), AMANTADINE HYDROCHLORIDE (Marlex Pharmaceuticals), AMANTADINE HYDROCHLORIDE (NCS HealthCare of KY), AMANTADINE HYDROCHLORIDE (PAI Holdings), AMANTADINE HYDROCHLORIDE (Patrin Pharma), AMANTADINE HYDROCHLORIDE (Proficient Rx LP), AMANTADINE HYDROCHLORIDE (Proficient Rx LP), AMANTADINE HYDROCHLORIDE (Proficient Rx LP), AMANTADINE HYDROCHLORIDE (Rising Pharma Holdings), AMANTADINE HYDROCHLORIDE (ST. MARY'S MEDICAL PARK PHARMACY), AMANTADINE HYDROCHLORIDE (Strides Pharma Science Limited), AMANTADINE HYDROCHLORIDE (Strides Pharma), AMANTADINE HYDROCHLORIDE (Strides Pharma), AMANTADINE HYDROCHLORIDE (Upsher-Smith Laboratories), AMANTADINE HYDROCHLORIDE (Upsher-Smith Laboratories), AMANTADINE HYDROCHLORIDE (Zydus Lifesciences Limited), AMANTADINE HYDROCHLORIDE (Zydus Pharmaceuticals (USA))

Classification:
- Anatomical Therapeutic Chemical (ATC) classification > N NERVOUS SYSTEM > N04 ANTI-PARKINSON DRUGS > N04B DOPAMINERGIC AGENTS > N04BB Adamantane derivatives > N04BB01 Amantadine
- USP drug classification > Antiparkinson Agents > Antiparkinson Agents, Other > Amantadine
- USP drug classification > Antivirals > Anti-influenza Agents > Amantadine
- Therapeutic category of drugs in Japan > 1  Agents affecting nervous system and sensory organs > 11  Agents affecting central nervous system > 116  Antiparkinsonian agents > 1161  Amantadines
- Therapeutic category of drugs in Japan > 1  Agents affecting nervous system and sensory organs > 11  Agents affecting central nervous system > 117  Psychotropics > 1179  Others
- Therapeutic category of drugs in Japan > 6  Agents against pathologic organisms and parasites > 62  Chemotherapeutics > 625  Antivirals > 6250  Antivirals
- Drug groups > Antiviral > DG03029  Anti-influenza virus agent > DG02841  Viral uncoating inhibitor > DG00860  Amantadine
- Drug groups > Neuropsychiatric agent > DG01498  NMDA receptor antagonist > DG00860  Amantadine
- Drug groups > Neuropsychiatric agent > DG01967  Antiparkinson agent > DG00860  Amantadine
- Drug groups > Transporter substrate > DG02854  SLC22A2 substrate > DG00860  Amantadine
- Drug classes > Antiviral > DG03029  Anti-influenza virus agent
- Drug classes > Neuropsychiatric agent > DG01967  Antiparkinson agent
- Target-based classification of drugs > Ion channels > Ligand-gated ion channels > Glutamate (ionotropic), NMDA > GRIN (NMDAR)
- Antimicrobials > Antivirals > Entry, fusion or uncoating inhibitor > Influenza virus uncoating inhibitor
- Drugs listed in the Japanese Pharmacopoeia > Chemicals
- Drug metabolizing enzymes and transporters [br08309.html] > Drug transporters

Comment:
- Adamantane derivative
- Same as: C07939
- Therapeutic category: 1161 1179 6250
- ATC code: N04BB01
- Chemical structure group: DG00860
- Product (DG00860): D00777<JP/US>

Cross-references:
- CAS: 665-66-7
- PubChem: 7847842
- ChEBI: 2619
- LigandBox: D00777
- NIKKAJI: J237.251G
